Phosphatidylglycerols
Rattus norvegicus, Comparative Toxicogenomics Database, MeSH D010715

Interactions in context:
- PNLIPRP2 protein results in increased metabolism of Phosphatidylglycerols (PMID 9822688)

Effects on cell and tissue processes:
- [Cantharidin affects glycerophospholipid metabolic process] which results in increased abundance of Phosphatidylglycerols, in Liver (PMID 39551422)
- [Tobacco Smoke Pollution affects lipid homeostasis] which results in increased abundance of Phosphatidylglycerols, in Lung (PMID 29545142)
- [Tobacco Smoke Pollution affects lipid homeostasis] which results in increased abundance of Phosphatidylglycerols, in Liver (PMID 29545142)
- [1,2-bis(2,4,6-tribromophenoxy)ethane affects lipid metabolic process] which affects the abundance of Phosphatidylglycerols, in Serum (PMID 38969211)
- [4-(N-methyl-N-nitrosamino)-1-(3-pyridyl)-1-butanone results in increased positive regulation of phospholipase A2 activity] which results in decreased abundance of Phosphatidylglycerols, in Lung (PMID 24835565)
- [N'-nitrosonornicotine results in increased positive regulation of phospholipase A2 activity] which results in decreased abundance of Phosphatidylglycerols, in Lung (PMID 24835565)
